Organism: Burkholderia orbicola (strain MC0-3)

Sub-pathway: pyridoxine 5'-phosphate from D-erythrose 4-phosphate
Step 3 of 5: Phosphoserine aminotransferase, gene serC (Bcenmc03_1001), UniProt B1JXR6, EC 2.6.1.52
  O-phospho-L-serine + 2-oxoglutarate = 3-phosphooxypyruvate + L-glutamate [RHEA:14329]
  4-(phosphooxy)-L-threonine + 2-oxoglutarate = (R)-3-hydroxy-2-oxo-4-phosphooxybutanoate + L-glutamate [RHEA:16573]
  Cofactors: pyridoxal 5'-phosphate
  Location: Cytoplasm
  Function: Catalyzes the reversible conversion of 3-phosphohydroxypyruvate to phosphoserine and of 3-hydroxy-2-oxo-4-phosphonooxybutanoate to phosphohydroxythreonine.
  Evidence for the pathway: by sequence model

Pathway: pyridoxine 5'-phosphate biosynthesis (cofactor biosynthesis) in Burkholderia orbicola (strain MC0-3).
